RKM4 (SGD:S000002665)
GO-CAM causal activity model. Organism: Saccharomyces cerevisiae S288C.

Annotated activities:
- RKM4 acts in peptidyl-lysine monomethylation (input RPL42B) [genetic interaction: PMID 18957409]
- RKM4 acts in peptidyl-lysine monomethylation (input RPL42A) [mutant phenotype: PMID 24517342]
- RKM4 has protein-lysine N-methyltransferase activity; input RPL42B [mutant phenotype: PMID 18957409]
- RKM4 has protein-lysine N-methyltransferase activity; input RPL42A [genetic interaction: PMID 18957409]
Other statements:
- RKM4 (located in nucleus) [high throughput direct assay: PMID 14562095]